Organism: Bacillus cereus (strain Q1)

Sub-pathway: CTP from cytidine
Step 1 of 3: Uridine kinase, gene udk (BCQ_4164), UniProt B9IYE5, EC 2.7.1.48
  uridine + ATP = UMP + ADP + H(+) [RHEA:16825]
  cytidine + ATP = CMP + ADP + H(+) [RHEA:24674]
  Location: Cytoplasm
  Evidence for the pathway: by sequence model

Pathway: CTP biosynthesis via salvage pathway (pyrimidine metabolism) in Bacillus cereus (strain Q1).
